Reaction: [(2E,6E,10E)-geranylgeranyl]-L-cysteine (MNXM1369398) + O2 (MNXM735438) + H2O (WATER) = (2E,6E,10E)-geranylgeranial (MNXM29873) + H2O2 (MNXM732620) + L-cysteine (MNXM738068)
Mass and charge balanced.

The same reaction in each source database:
- MetaCyc: S-geranylgeranyl-L-cysteine + dioxygen + H2O => geranylgeranal + L-cysteine + hydrogen peroxide
- Rhea: [(2E,6E,10E)-geranylgeranyl]-L-cysteine + O2 + H2O = (2E,6E,10E)-geranylgeranial + L-cysteine + H2O2

Names: prenylcysteine oxidase
EC numbers: 1.8.3.5 (prenylcysteine oxidase)
Source identifiers: MetaCyc RXN-22920, Rhea 70407
MetaNetX MNXR201444
